MNXR118610: cobalt-factor III methyltransferase

Reaction: S-adenosyl-L-homocysteine (MNXM1102167) + cobalt-precorrin-4 (MNXM732834) + Acceptor (MNXM8975) = Cobalt-factor III (MNXM1104930) + S-adenosyl-L-methionine (MNXM1363767) + a reduced two electron carrier (MNXM36)
Not balanced or not checked.
Compounds:
- S-adenosyl-L-homocysteine (MNXM1102167; chebi:57856), C14H20N6O5S, charge 0, SMILES NC1=NC=NC2=C1N=CN2[C@@H]1O[C@H](CSCC[C@H]([NH3+])C(=O)[O-])[C@@H](O)[C@H]1O
- cobalt-precorrin-4 (MNXM732834; metacycM:CPD-9041), C44H43CoN4O16, charge -7, SMILES CC1OC(=O)C[C@@]2(C)[C@H](CCC(=O)[O-])C3=CC4=[N+]5C(=CC6=C(CC(=O)[O-])C(CCC(=O)[O-])=C7CC8=[N+]9C(=C(CC(=O)[O-])[C@@]8(C)CCC(=O)[O-])C12N3[Co-2]95N67)[C@@H](CCC(=O)[O-])[C@]4(C)CC(=O)[O-]
- Acceptor (MNXM8975; keggC:C00028)
- Cobalt-factor III (MNXM1104930; keggC:C17401), C43H46CoN4O16, charge 0, SMILES C/C1=C2/N=C(/C=C3\N4[Co]N5C(=C(CCC(=O)O)C(CC(=O)O)=C15)/C=C1\N=C(/C=C\4[C@@H](CCC(=O)O)[C@]3(C)CC(=O)O)C(CC(=O)O)=C1CCC(=O)O)[C@@H](CCC(=O)O)[C@]2(C)CC(=O)O
- S-adenosyl-L-methionine (MNXM1363767; chebi:59789), C15H23N6O5S, charge 1, SMILES C[S+](CC[C@H]([NH3+])C(=O)[O-])C[C@H]1O[C@@H](N2C=NC3=C2N=CN=C3N)[C@H](O)[C@@H]1O
- a reduced two electron carrier (MNXM36; metacycM:Donor-H2), H4*, charge 0, SMILES [H][*]([H])([H])[H]
EC numbers: 2.1.1.272 (cobalt-factor III methyltransferase)

The same reaction in each source database:
- MetaCyc RXN-14314: S-adenosyl-L-methionine + cobalt-factor III + a reduced two electron carrier => S-adenosyl-L-homocysteine + cobalt-precorrin-4 + an oxidized electron carrier
- ModelSEED rxn44694: S-Adenosyl-L-methionine + Cobalt-factor III + Donor-H2 = S-Adenosyl-homocysteine + Cobalt-precorrin 4 + Acceptor
